Reaction class: C1c-C5a:C6a+*-*+O5a:C8y+C8y-C8y+C8y
KEGG reaction class RC02007 (atom-type changes at the reaction centre, the different atoms and the matched atoms)

## Substrate-product pairs
Bis(4'-chlorophenyl)acetate / 4,4'-Dichlorobenzophenone

## Reactions
Bis(4'-chlorophenyl)acetate <=> 4,4'-Dichlorobenzophenone (R05479)
